Organism: Homo sapiens
Source: iPTMnet

Substrates (phosphorylation sites) (1):
- EIF3F (eukaryotic translation initiation factor 3 subunit F): S46 (UniProt); PMID 12446680

Enzyme: CDK11 (cyclin dependent kinase 19)
